Salinosporamide_A (cpd23525) in ModelSEED biochemistry

formula C15H20ClNO4, charge 0, mass 313.0; SMILES C[C@@]12OC(=O)[C@]1([C@@H](O)[C@@H]1C=CCCC1)NC(=O)[C@@H]2CCCl; InChIKey NGWSFRIPKNWYAO-SHTIJGAHSA-N

Synonyms: salinosporamide A

MetaCyc CPD-12674

Formed in:
- Acetyl-CoA + chloroethylmalonyl-CoA + L-3-cyclohex-2'-enylalanine => 2 CoA + CO2 + H+ + Salinosporamide_A (rxn22082)
- Acetyl-CoA + H+ + Acceptor + chloroethylmalonyl-CoA + L-3-cyclohex-2'-enylalanine <=> 2 CoA + CO2 + Salinosporamide_A + Donor-H2 (rxn48236)